MNXR121084: reaction in the MetaNetX namespace

Reaction: NADH + H(+) + 3-hydroxyisovaleric acid = 3-hydroxy-3-methyl-butanal + NAD(+) + H2O
Mass and charge balanced.
Compounds:
- NADH (MNXM10; chebi:57945), C21H27N7O14P2, charge -2, SMILES NC(=O)C1=CN([C@@H]2O[C@H](COP(=O)([O-])OP(=O)([O-])OC[C@H]3O[C@@H](N4C=NC5=C4N=CN=C5N)[C@H](O)[C@@H]3O)[C@@H](O)[C@H]2O)C=CC1
- H(+) (MNXM1; mnx:PROTON), H, charge 1, SMILES [H+]
- 3-hydroxyisovaleric acid (MNXM36533; chebi:37084), C5H10O3, charge 0, SMILES CC(C)(O)CC(=O)O
- 3-hydroxy-3-methyl-butanal (MNXM164227; metacycM:CPD-19088), C5H10O2, charge 0, SMILES CC(C)(O)CC=O
- NAD(+) (MNXM8; chebi:57540), C21H26N7O14P2, charge -1, SMILES NC(=O)C1=CC=C[N+]([C@@H]2O[C@H](COP(=O)([O-])OP(=O)([O-])OC[C@H]3O[C@@H](N4C=NC5=C4N=CN=C5N)[C@H](O)[C@@H]3O)[C@@H](O)[C@H]2O)=C1
- H2O (WATER; mnx:WATER), H2O, charge 0, SMILES [H]O[H]
EC numbers: 1.2.1

The same reaction in each source database:
- MetaCyc RXN-17671: 3-hydroxy-3-methyl-butanal + H2O + NAD+ = 3-hydroxy-3-methylbutanoate + NADH + 2 H+
- ModelSEED rxn42966: H2O + NAD + 3-hydroxy-3-methyl-butanal = NADH + 2 H+ + 3-hydroxy-3-methylbutanoate
